EFEMP2 (EGF containing fibulin-like extracellular matrix protein 2)
Signalling relations curated in SPIKE. Organism: Homo sapiens.

- Interacts with: BAG6 (IP) [PMID 16189514, 16713569]; CCND3 (IP) [PMID 16189514, 16713569]; GLRX3 (IP) [PMID 16189514, 16713569]; HBP1 (Y2H) [PMID 16713569]; ATXN1 (IP) [PMID 16713569]; SGTB (IP) [PMID 16189514, 16713569]; LINGO1 (IP) [PMID 16189514, 16713569]; SGTA (IP) [PMID 16189514, 16713569]; UBQLN1 (IP) [PMID 16189514, 16713569]; UBQLN2 [PMID 20059542]; FAM124B (Y2H) [PMID 16189514, 17145710]; COL8A1 (IP) [PMID 16189514, 16713569]; PIDD1 (IP) [PMID 16189514, 16713569]; TP53 (IP) [PMID 16713569]; CCNK (IP) [PMID 16189514, 16713569]; FAM107A (Y2H) [PMID 16189514, 17145710]; ZNF638 (IP) [PMID 16189514, 16713569]; RIBC2 (IP) [PMID 16189514, 16713569]; HHEX (IP) [PMID 16189514, 16713569]; PLSCR4 (IP) [PMID 16189514, 16713569]; UBC [PMID 20059542]; ZNF426 (IP) [PMID 16189514, 16713569]; RHPN1 (IP) [PMID 16189514, 16713569]; UBQLN4 (IP) [PMID 16713569]; ZNF263 (IP) [PMID 16189514, 16713569]
- Interacts with: ATN1 (IP) [PMID 16713569]; RERE (IP) [PMID 16713569]; RAD23B [PMID 20059542]; IL16 (IP) [PMID 16189514, 16713569]; GFI1B (IP) [PMID 16713569]; APEX2 (IP) [PMID 16189514, 16713569]; PLSCR1 (IP) [PMID 16189514, 16713569]; AQP1 (IP) [PMID 16189514, 16713569]; RHOXF2 (Y2H) [PMID 16189514]; CATSPER1 (IP) [PMID 16189514, 16713569]; HOXA1 (IP) [PMID 16189514, 16713569]